Organism: Homo sapiens
Source: UniProt family, family

Members (8):
AGO1, AGO2, AGO3, AGO4, PIWIL1, PIWIL2, PIWIL3, PIWIL4

Category: Argonaute